Pathway figure: Target genes implicate in inflammation process potentially altered by miR-378
Paper: miR-378 associated with proliferation, migration and apoptosis properties in A549 cells and targeted NPNT in COPD. Guoqing Qian, et al. PeerJ. 2022;10:e14062. PMC9482771, F6
Possible Homo sapiens genes, matched automatically to the figure's text: MAP2K6, RAP1B, DUSP3, ELK4, HSPA1B, MKNK1, LAMTOR3, GNG12, RPS6KA3, FLNA, CAB39, DUSP8, CACNA1C, AKT1, FGF19, RPS6KA6, CACNG8, SMURF2, ULK2, LEFTY1, NF1, TAB2, RPS6KA2, RPS6, NODAL, BMP8B, STK4, TGFB2, BRAF, TGFBR2, IGF1, TFDP1, MYC, PDPK1, E2F5, ELK1, BMP8A, HOMER2, BMPR2, ID2, SGK3, GDF6, C8orf44-SGK3, ATG12, PTK2, ATM, FOXG1, SHC3, ABL2, CCNG2, PRMT1, NCK1, GAB1, NRG1, CBL, PAK3

Caption: The enriched KEGG pathways of the target genes involved in inflammation process, including hsa04012: ErbB signaling pathway, hsa04350: TGF-beta signaling pathway, hsa04150: mTOR signaling pathway, hsa04010: MAPK signaling pathway, hsa04068: FoxO signaling pathway. The pathways are highlighted by red. TGF-beta, transforming growth factor-beta; MAPK, mitogen-activated protein kinase; FoxO, Forhead box O, ErbB, also called EGFR, epidermal growth factor receptor.
